SSB: pathway-derived functional interactions
Reactome functional interaction network. Organism: Homo sapiens.

- SSB acts on [activation] CRCP, POLR1C, POLR1D, POLR2E, POLR2F, POLR2H, POLR2K, POLR2L, POLR3A, POLR3B, POLR3C, POLR3D, POLR3E, POLR3F, POLR3G, POLR3GL, POLR3H, POLR3K.
- SSB is functionally linked, without direction, to [same reaction] NFIA, NFIB, NFIC, NFIX.